Organism: Bombyx mori
Source: miRTarBase
Content: experimentally tested microRNA to target interactions; genes are those of the organism named

Repressed targets with strong evidence (1):
- Fng (fringe): Luciferase reporter assay, qRT-PCR, Western blot; PMID 26037405

microRNA: bmo-miR-13a-3p
